# BCL6
Type: protein
Organism: Homo sapiens
Identifier: P41182
Protein name: B-cell lymphoma 6 protein

Targets:
1. BCL6 represses the expression of CD80 by transcriptional regulation (indirect). PMID 12860928
2. BCL6 represses the expression of FCER2 by transcriptional regulation (indirect). PMID 11342629
3. BCL6 represses the expression of LITAF by transcriptional regulation (indirect). PMID 23795761
4. BCL6 represses the expression of SUMO1 by transcriptional regulation (indirect). PMID 22723377